stearate biosynthesis IV (MetaCyc pathway; reactions matched in BKMS-react)

- 4-coumarate-CoA ligase (EC 6.2.1.12) [Arabidopsis thaliana 4CL1, 4CL2, 4CL3, 4CL4, 4CLL1, 4CLL2, 4CLL3, 4CLL6, 4CLL8]; long-chain-fatty-acid-CoA ligase (EC 6.2.1.3) [Homo sapiens ACSBG1, ACSBG2, ACSL1, ACSL3, ACSL4, ACSL5, ACSL6, SLC27A1, SLC27A2, SLC27A3, SLC27A4, SLC27A5; Mus musculus Acsbg1, Acsbg2, Acsl1, Acsl3, Acsl4, Acsl5, Acsl6, Slc27a1, Slc27a2, Slc27a3, Slc27a4, Slc27a5; Saccharomyces cerevisiae S288C FAA1, FAA2, FAA3, FAA4; Escherichia coli K-12 fadD; Arabidopsis thaliana LACS1, LACS2, LACS3, LACS4, LACS5, LACS6, LACS7, LACS8, LACS9; Bacillus subtilis subsp. subtilis str. 168 lcfA, lcfB]; phenylacetate-CoA ligase (EC 6.2.1.30) [Escherichia coli K-12 paaK]; OPC-8:CoA ligase (EC 6.2.1.B3); firefly luciferase (EC 1.13.12.7): ATP + a long-chain fatty acid + CoA = AMP + diphosphate + a long-chain fatty acyl-CoA
   note: general reaction; natural substrates
   ids: KEGG R00390,R01280; MetaCyc RXN-16380,RXN-7904,RXN-9623; SABIO-RK 10953,1496; BRENDA BR82,BS287
-  (EC 2.3.1); beta-ketoacyl-[acyl-carrier-protein] synthase II (EC 2.3.1.179) [Escherichia coli K-12 fabF; Bacillus subtilis subsp. subtilis str. 168 fabF]; very-long-chain 3-oxoacyl-CoA synthase (EC 2.3.1.199) [Homo sapiens ELOVL1, ELOVL2, ELOVL3, ELOVL4, ELOVL5, ELOVL6, ELOVL7; Mus musculus Elovl1, Elovl2, Elovl3, Elovl4, Elovl5, Elovl6, Elovl7; Saccharomyces cerevisiae S288C ELO1, ELO2, ELO3; Arabidopsis thaliana FDH, KCS11, KCS12, HIC, KCS14, KCS15, KCS16, KCS17, FAE1, KCS19, KCS1, KCS20]; beta-ketoacyl-[acyl-carrier-protein] synthase I (EC 2.3.1.41) [Homo sapiens FASN, OXSM; Mus musculus Fasn, Oxsm; Saccharomyces cerevisiae S288C CEM1, FAS2; Escherichia coli K-12 fabB; Arabidopsis thaliana KAS1, KAS2, KAS]: hexadecanoyl-[acyl-carrier protein] + malonyl-[acyl-carrier protein] = 3-oxooctadecanoyl-[acyl-carrier protein] + CO2 + [acyl-carrier protein]
   note: natural substrates
   ids: KEGG R07762; MetaCyc RXN-9632; SABIO-RK 11307; BRENDA BS320874
- oleoyl-[acyl-carrier-protein] hydrolase (EC 3.1.2.14) [Homo sapiens FASN, OLAH; Mus musculus Fasn, Olah; Saccharomyces cerevisiae S288C FAS1; Escherichia coli K-12 tesA; Arabidopsis thaliana FATA, FATA2]: stearoyl-[acyl-carrier protein] + H2O = [acyl-carrier protein] + stearate
   note: natural substrates, generic, protein
   ids: KEGG R08163; MetaCyc RXN-9548; BRENDA BS382837
- enoyl-[acyl-carrier-protein] reductase (NADPH) (EC 1.3.1.104) [Homo sapiens MECR; Mus musculus Mecr; Saccharomyces cerevisiae S288C ETR1; Arabidopsis thaliana At3g45770; Bacillus subtilis subsp. subtilis str. 168 fabL]: stearoyl-[acp] + NADP+ = (2E)-octadec-2-enoyl-[acp] + NADPH + H+
   note: natural substrates
   ids: MetaCyc RXN-22455
- 3-oxoacyl-[acyl-carrier-protein] reductase (EC 1.1.1.100) [Homo sapiens CBR4, FASN; Mus musculus Cbr4, Fasn; Saccharomyces cerevisiae S288C OAR1, FAS2; Escherichia coli K-12 fabG; Arabidopsis thaliana At1g24360; Bacillus subtilis subsp. subtilis str. 168 fabG]: (3R)-3-hydroxyoctadecanoyl-[acp] + NADP+ = 3-oxooctadecanoyl-[acp] + NADPH + H+
   note: natural substrates
   ids: MetaCyc RXN-9633
- 3-hydroxyacyl-[acyl-carrier-protein] dehydratase (EC 4.2.1.59) [Homo sapiens FASN, HTD2; Mus musculus Fasn; Saccharomyces cerevisiae S288C FAS1; Escherichia coli K-12 fabA, fabZ; Arabidopsis thaliana MTHD; Bacillus subtilis subsp. subtilis str. 168 fabZ]: (3R)-3-hydroxyoctadecanoyl-[acp] = (2E)-octadec-2-enoyl-[acp] + H2O
   note: natural substrates
   ids: MetaCyc RXN-9634
Gene names in square brackets are Swiss-Prot proteins with that EC number.